EDEM1: pathway-derived functional interactions
Reactome functional interaction network. Organism: Homo sapiens.

EDEM1 is functionally linked, without direction, to [same reaction] SEC61A1.